Lateral root initiation

Organism: Oryza sativa
Source: Plant Reactome R-OSA-9030557; GO: lateral root development (GO:0048527)

Parent pathway: Lateral root development

PMID: 28267270, 26096057

Steps (the source gives no order; links and order are inferred where one step's product is used by another):

Step 1. peptidyl-prolyl cis/trans isomerization of OsIAA11
The cyclophilin LRT2 catalyses the peptidyl-prolyl cis/trans isomerization at Trp104–Pro105 peptide bond of OsIAA11, accelerating the formation of the Pro105-cis conformer (Jing et al., 2015).
Inputs: OsIAA11
Outputs: OsIAA11
Compartment: nucleoplasm
Enzyme or catalyst: CYP2:IAA11, peptidyl-prolyl cis-trans isomerase activity (EC 5.2.1.8)
Where:
  CYP2:IAA11 = complex of CYP2 (Os02g0121300), OsIAA11
PMID: 26096057
Next: step 3, step 2

Step 2. Interaction of CYP2 with IAA11
Interaction of CYP2 with OsIAA11 and OsIAA13 is confirmed by yeast two-hybrid assay, protein pull down experiment and co-immunoprecipitation (Jing et al., 2015).
Inputs: CYP2 (Os02g0121300) + OsIAA11
Outputs: CYP2:IAA11
Compartment: nucleoplasm
PMID: 26096057
Next: step 1

Step 3. Interaction of cis-trans OsIAA11 conformer with the TIR1
In the presence of auxin, cis-trans OsIAA11 conformer interacts with the SCFTIR1 complex with a higher affinity than trans-trans conformer. The formation of the SCFTIR1-OsIAA11 co-receptor facilitates the ubiquitination and subsequent proteasomal degradation of OsIAA11 (Jing et al., 2015).
Inputs: IAA + OsIAA11 + TIR1 (Os05g0150500)
Outputs: TIR1:IAA:cis-trans OsIAA11
Compartment: nucleoplasm
Where:
  IAA = indole-3-acetic acid
  TIR1:IAA:cis-trans OsIAA11 = complex of TIR1 (Os05g0150500), OsIAA11, IAA
PMID: 26096057
Next: step 4

Step 4. Ubiquitination and degradation of cis-trans OsIAA11 conformer
In the presence of auxin, cis-trans OsIAA11 conformer interacts with the SCFTIR1 complex with a higher affinity than trans-trans conformer. The formation of the SCFTIR1-OsIAA11 co-receptor facilitates the ubiquitination and subsequent proteasomal degradation of OsIAA11 (Jing et al., 2015).
Inputs: TIR1:IAA:cis-trans OsIAA11
Compartment: nucleoplasm
PMID: 26096057

Step 5. Interaction of CYP2 with ZFP
RNA interference lines of zfp gene displayed distinctive defects in rice lateral root development. OsZFP interacts with OsCYP2 and participates in IAA signal pathways controlling lateral root development (Cui et al., 2017).
Inputs: CYP2 (Os02g0121300) + ZFP (Os01g0252900)
Outputs: ZFP:CYP2
Compartment: nucleoplasm
Where:
  ZFP:CYP2 = complex of CYP2 (Os02g0121300), ZFP (Os01g0252900)
PMID: 28267270

Step 6. Interaction of CYP2 with IAA13
Interaction of CYP2 with OsIAA11 and OsIAA13 is confirmed by yeast two-hybrid assay, protein pull down experiment and co-immunoprecipitation (Jing et al., 2015).
Inputs: CYP2 (Os02g0121300) + OsIAA13
Outputs: CYP2:IAA13
Compartment: nucleoplasm
Where:
  CYP2:IAA13 = complex of CYP2 (Os02g0121300), OsIAA13
PMID: 26096057

Members (5): IAA11, IAA13, Os01g0252900, Os02g0121300, Os05g0150500